Colorectal liver metastasis: molecular mechanism and interventional therapy
Colorectal liver metastasis: molecular mechanism and interventional therapy. Hui Zhou, et al. Signal Transduct Target Ther. 2022;7:70. PMC8897452, F6

Schematic illustration of Notch pathway regulatory mechanisms

Text mining of the figure suggests these Homo sapiens genes: NOTCH1, MSI1, NUMB, NOTCH3, NOTCH2, CD44, SMAD3, NOTCH4
